Pou2f2: innate immunity interactions
Curated in InnateDB. Organism: Mus musculus.

- Pou2f2 interacts with Csf3 (physical association; Csf3 dna). chromatin immunoprecipitation assay, macrophage, ascites, PMID 21114628
- Pou2f2 interacts with Nos2 (physical association; Nos2 dna). chromatin immunoprecipitation assay, macrophage, ascites, PMID 21114628
- Pou2f2 interacts with Syk (physical association; Syk dna). chromatin immunoprecipitation assay, B cell, B-lymphoma cell line, PMID 24688485